A compound

[Properties]
Formula: C25H33NO11
Exact mass: 523.2054
Mol weight: 523.53

[Reactions]
Dopamine + Secologanin <=> this compound + H2O (R05750, EC 3.5.99.15)
this compound <=> Demethylisoalangiside (R05889)
this compound + S-Adenosyl-L-methionine <=> 6-O-Methyldeacetylisoipecoside + S-Adenosyl-L-homocysteine (R11681, EC 2.1.1.-)

[Pathways]
Isoquinoline alkaloid biosynthesis (map00950)
Biosynthesis of alkaloids derived from shikimate pathway (map01063)
Biosynthesis of secondary metabolites (map01110)

[Classification]
Phytochemical compounds > Alkaloids > Alkaloids derived from tyrosine > Isoquinoline alkaloids

This compound is Deacetylisoipecoside.
KEGG compound C07304

[Cross-references]
PubChem: 9512
ChEBI: 17286
NIKKAJI: J845.735B
